RHEA:19493: cellobiose phosphorylase

Enzyme classification: EC 2.4.1.20, cellobiose phosphorylase
Equation: D-cellobiose + phosphate = alpha-D-glucose 1-phosphate + D-glucose
Left side:
- D-cellobiose [cellobiose]: CHEBI:17057; formula C12H22O11, charge 0; SMILES OC[C@H]1O[C@@H](O[C@H]2[C@H](O)[C@@H](O)C(O)O[C@@H]2CO)[C@H](O)[C@@H](O)[C@@H]1O
- phosphate [hydrogenphosphate]: CHEBI:43474; formula HO4P, charge -2; SMILES O=P([O-])([O-])O
Right side:
- alpha-D-glucose 1-phosphate [α-D-glucose 1-phosphate(2−)]: CHEBI:58601; formula C6H11O9P, charge -2; SMILES O=P([O-])([O-])O[C@H]1O[C@H](CO)[C@@H](O)[C@H](O)[C@H]1O
- D-glucose [D-glucopyranose]: CHEBI:4167; formula C6H12O6, charge 0; SMILES OC[C@H]1OC(O)[C@H](O)[C@@H](O)[C@@H]1O
Reaction SMILES (left to right): OC[C@H]1O[C@@H](O[C@H]2[C@H](O)[C@@H](O)C(O)O[C@@H]2CO)[C@H](O)[C@@H](O)[C@@H]1O.O=P([O-])([O-])O>>O=P([O-])([O-])O[C@H]1O[C@H](CO)[C@@H](O)[C@H](O)[C@H]1O.OC[C@H]1OC(O)[C@H](O)[C@@H](O)[C@@H]1O
Status: approved, chemically balanced.
Gene Ontology function: GO:0047738 cellobiose phosphorylase activity
Cross-references: MetaCyc CELLOBIOSE-PHOSPHORYLASE-RXN; KEGG R00952
Comment: Published in: "Enzymatic characteristics of cellobiose phosphorylase from Ruminococcus albus NE1 and kinetic mechanism of unusual substrate inhibition in reverse phosphorolysis" Hamura, K.; Saburi, W.; Abe, S.; Morimoto, N.; Taguchi, H.; Mori, H.; Matsui, H.; Biosci. Biotechnol. Biochem. 76, 812-818 (2012)

Enzymes curated in Swiss-Prot (5 proteins, 5 organisms):
- Acetivibrio thermocellus (Hungateiclostridium thermocellum) (Clostridium thermocellum): cbp, Cellobiose phosphorylase (Q8VP44; experimental; PMID:12153715, PMID:16347180, PMID:16402169, PMID:37833899, PMID:5653182)
- Cellulomonas uda: cbp, Cellobiose phosphorylase (Q7WTR6; experimental; PMID:11042119)
- Thermoclostridium stercorarium (Clostridium stercorarium): cepA, Cellobiose phosphorylase (Q59316; experimental; PMID:9249035)
- Thermotoga maritima (strain ATCC 43589 / DSM 3109 / JCM 10099 / NBRC 100826 / MSB8): cepA, Cellobiose phosphorylase (Q9X2G3; experimental; PMID:12596851)
- Thermotoga neapolitana (strain ATCC 49049 / DSM 4359 / NBRC 107923 / NS-E): cbpA, Cellobiose phosphorylase (B9K7M6; experimental; PMID:10960102)

Literature: PMID:10960102, PMID:18346721, PMID:5653182
